Hedgehog (Hh) signaling pathway, normal and with Gorlin syndrome
Hedgehog-Related Mutation Causes Bone Malformations with or without Hereditary Gene Mutations. Shoko Onodera, et al. Int J Mol Sci. 2023 Aug;24(16). PMC10454035, F2

Hedgehog (Hh) signaling pathway, normal and with Gorlin syndrome. Off-state panel (a) shows the absence of the Hh ligand. On-state panel (b) shows the presence of the Hh ligand. Gorlin syndrome (c) shows the condition in pathogenic signaling. Mutations in Ptch1 cause an inability to suppress SMO, resulting in constant SMO activation and Hh pathway hyperactivation with the absence or presence of the Hh ligand. The figure was created using BioRender.com (accessed on 1 August 2023)

Candidate Homo sapiens genes, from OCR of the figure and alias matching: GLI2, GLI3, GLI1, SMO, SUFU, PTCH1, PTCH2
